One subsystem of iEcHS_1320, a genome-scale metabolic model of Escherichia coli HS: 16 reactions and 17 genes.

1. HPA permease
   3 Hydroxyphenylacetic acid [periplasm] + H+ [periplasm] => 3 Hydroxyphenylacetic acid [cytosol] + H+ [cytosol]
   Genes: hpaX

2. HPA monooxygenase, EC 1.14.14.9, 1.14.13.3
   3 Hydroxyphenylacetic acid + H+ + Nicotinamide adenine dinucleotide - reduced + O2 => 3-4-Dihydroxyphenylacetate + H2O + Nicotinamide adenine dinucleotide  (cytosol)
   Genes: hpaC and hpaB

3. Phenylacetyl CoA thioesterase
   3 5 Dihydroxyphenylacetyl CoA + H2O => 3 5 Dihydroxyphenylacetic acid + Coenzyme A  (cytosol)
   Genes: paaD

4. Phenylacetyl CoA thioesterase, EC 3.1.2.23, 3.1.2.-, 3.1.2.20
   H2O + Phenylacetyl-CoA => Coenzyme A + Phenylacetic acid  (cytosol)
   Genes: paaD

5. Aldehyde dehydrogenase  4 hydroxy 3 nitrophenylacetaldehyde  NAD
   4 Hydroxy 3 Nitro Phenylacetaldehyde + H2O + Nicotinamide adenine dinucleotide => 4 Hydroxy 3 Nitro Phenylacetic acid + 2 H+ + Nicotinamide adenine dinucleotide - reduced  (cytosol)
   Genes: feaB

6. 4 hydroxy 3 nitrophenylacetate amidase
   4 Hydroxy 3 Nitro Phenylacetic acid + H2O => 4-Hydroxyphenylacetate + Ammonium  (cytosol)
   Genes: pac

7. Phenylacetyl CoA thioesterase, EC 3.1.2.23, 3.1.2.20
   3 Hydroxyphenylacetyl CoA + H2O => 3 Hydroxyphenylacetic acid + Coenzyme A  (cytosol)
   Genes: paaD

8. Phenylacetyl CoA thioesterase, EC 3.1.2.20
   H2O + 4 Hydroxyphenylacetyl CoA => 4-Hydroxyphenylacetate + Coenzyme A  (cytosol)
   Genes: paaD

9. Phenylacetyl CoA thioesterase
   2 Hydroxyphenylacetyl CoA + H2O => 2-Hydroxyphenylacetate + Coenzyme A  (cytosol)
   Genes: paaD

10. Phenylacetyl CoA oxygenase/reductase
   Hydrogen + O2 + Phenylacetyl-CoA => 2 3 Dihydroxy 2 3 dihydrophenylacetyl CoA  (cytosol)
   Genes: (paaG and paaH and paaI and paaJ and paaK) or (paaG and paaH and paaI and paaJ)

11. Phenylacetic acid transport via outer membrane porin
   Phenylacetic acid [extracellular space] <=> Phenylacetic acid [periplasm]
   Genes: phoE or ompF or ompN or ompC

12. OPET decarboxylase
   5-Carboxy-2-oxohept-3-enedioate => 2-Hydroxyhepta-2-4-dienedioate + CO2  (cytosol)
   Genes: hpaG

13. 3 Nitrotyramine oxygen oxidoreductase deaminating  flavin containing   periplasm
   3 Nitrotyramine + H2O + O2 => 4 Hydroxy 3 Nitro Phenylacetaldehyde + Hydrogen peroxide + Ammonium  (periplasm)
   Genes: tynA

14. Phenylacetyl CoA thioesterase
   3 4 Dihydroxyphenylacetyl CoA + H2O => 3,4-Dihydroxyphenylacetaldehyde + Coenzyme A  (cytosol)
   Genes: paaD

15. Aldehyde dehydrogenase  3 4 dihydroxyphenylacetaldehyde  NAD, EC 1.2.1.5, 1.2.1.29, 1.2.1.3
   3,4-Dihydroxyphenylacetaldehyde + H2O + Nicotinamide adenine dinucleotide => 3-4-Dihydroxyphenylacetate + 2 H+ + Nicotinamide adenine dinucleotide - reduced  (cytosol)
   Genes: feaB

16. Aldehyde dehydrogenase  4 hydroxyphenylacetaldehyde  NAD, EC 1.2.1.53
   4-Hydroxyphenylacetaldehyde + H2O + Nicotinamide adenine dinucleotide => 4-Hydroxyphenylacetate + 2 H+ + Nicotinamide adenine dinucleotide - reduced  (cytosol)
   Genes: feaB

Genes: hpaX, paaD, feaB, pac, paaG, paaH, paaI, paaJ, paaK, phoE, ompF, ompN, ompC, hpaC, hpaB, hpaG, tynA

Subsystem: Aromatic Acid Breakdown